Class: catalytic receptor

Ligands:
- IL-37 [IL37] (agonist; human; PMID 25729923)

Target: single Ig and TIR domain containing
Family: Immunoglobulin-like family of IL-1 receptors
Genes: human SIGIRR; mouse Sigirr; rat Sigirr